TUBA1B: innate immunity interactions
Curated in InnateDB. Organism: Homo sapiens.

- ADRB2 interacts with TUBA1B (physical association). coimmunoprecipitation, epithelial cell, embryonic kidney cell line, PMID 23798571
- Cleavage reaction involving GZMM and TUBA1B (protein cleavage; GZMM as enzyme, TUBA1B as enzyme target). protease assay, PMID 18523284
- Complex of 16 interactors (physical association). pull down, epithelial cell, embryonic kidney cell line, PMID 21827211
- Complex of 18 interactors (physical association). pull down, epithelial cell, embryonic kidney cell line, PMID 21827211
- EED interacts with TUBA1B (physical association). anti bait coimmunoprecipitation, epithelial cell, prostate gland, PMID 24457600; affinity chromatography technology, PMID 24457600
- EZH2 interacts with TUBA1B (physical association). anti bait coimmunoprecipitation, epithelial cell, prostate gland, PMID 24457600; affinity chromatography technology, PMID 24457600
- IL7R interacts with TUBA1B (physical association). anti bait coimmunoprecipitation, CD4-positive helper T cell, PMID 20167604
- NDUFAF1 physically interacts with TUBA1B (physical interaction). tandem affinity purification, kidney cell line, PMID 17344420
- RNF2 interacts with TUBA1B (physical association). coimmunoprecipitation, epithelial cell, prostate gland, PMID 24457600; affinity chromatography technology, PMID 24457600
- STARD13 interacts with TUBA1B (physical association). two hybrid, PMID 14697242; anti tag coimmunoprecipitation, kidney cell line, PMID 14697242
- Ubiquitination reaction involving TUBA1B and UBB (ubiquitination reaction). ubiquitinase assay, T cell, T-lymphocyte cell line, PMID 24816145